RHEA:39935: 1,2-di-(9Z-octadecenoyl)-sn-glycerol + H2O = (9Z-octadecenoyl)-glycerol + (9Z)-octadecenoate + H(+)

Left side:
- 1,2-di-(9Z-octadecenoyl)-sn-glycerol [1,2-dioleoyl-sn-glycerol]: CHEBI:52333; formula C39H72O5, charge 0; SMILES CCCCCCCC/C=C\CCCCCCCC(=O)OC[C@H](CO)OC(=O)CCCCCCC/C=C\CCCCCCCC
- H2O [water]: CHEBI:15377; formula H2O, charge 0; SMILES O
Right side:
- (9Z-octadecenoyl)-glycerol [monooleoylglycerol]: CHEBI:75937; formula C21H40O4, charge 0; SMILES *OCC(CO)O*
- (9Z)-octadecenoate [oleate]: CHEBI:30823; formula C18H33O2, charge -1; SMILES CCCCCCCC/C=C\CCCCCCCC(=O)[O-]
- H(+) [hydron]: CHEBI:15378; formula H, charge 1; SMILES [H+]
Reaction SMILES (left to right): CCCCCCCC/C=C\CCCCCCCC(=O)OC[C@H](CO)OC(=O)CCCCCCC/C=C\CCCCCCCC.[H]O[H]>>*OCC(CO)O*.CCCCCCCC/C=C\CCCCCCCC(=O)[O-].[H+]
Status: approved, chemically balanced.
Gene Ontology function: GO:0120516 diacylglycerol lipase activity
Specific form of: di-(9Z)-octadecenoylglycerol + H2O = (9Z-octadecenoyl)-glycerol + (9Z)-octadecenoate + H(+) (RHEA:47868)
General form of 2 reaction(s):
- 1,2-di-(9Z-octadecenoyl)-sn-glycerol + H2O = 2-(9Z-octadecenoyl)-glycerol + (9Z)-octadecenoate + H(+) (RHEA:38511)
- 1,2-di-(9Z-octadecenoyl)-sn-glycerol + H2O = 1-(9Z-octadecenoyl)-sn-glycerol + (9Z)-octadecenoate + H(+) (RHEA:41219)

Enzymes curated in Swiss-Prot (6 proteins, 6 organisms):
- Mus musculus (Mouse): Lipe, Hormone-sensitive lipase (P54310; physiological direction left-to-right; experimental; PMID:23066022)
- Bos taurus (Bovine): LIPE, Hormone-sensitive lipase (P16386; physiological direction left-to-right; by similarity)
- Homo sapiens (Human): LIPE, Hormone-sensitive lipase (Q05469; physiological direction left-to-right; by similarity)
- Ictidomys tridecemlineatus (Thirteen-lined ground squirrel) (Spermophilus tridecemlineatus): LIPE, Hormone-sensitive lipase (Q9R101; physiological direction left-to-right; by similarity)
- Rattus norvegicus (Rat): Lipe, Hormone-sensitive lipase (P15304; physiological direction left-to-right; by similarity)
- Sus scrofa (Pig): LIPE, Hormone-sensitive lipase (Q68J42; physiological direction left-to-right; by similarity)

Literature: PMID:23066022
